Relations of Homo sapiens SHISA7 in Comparative Toxicogenomics Database, through Pathway Commons

SHISA7 is affected by N(alpha)-methyl-L-tryptophan [PMID 31054353]; aflatoxin B1 [PMID 30157460]; benzo[a]pyrene [PMID 27901495]; ethylparaben [PMID 37690743].